Organism: Homo sapiens
Source: UniProt tissue, tissue

Members (4):
ADCY3, ADCY5, BRSK2, CDK16

Category: Pancreas islets